PEX2 (SGD:S000003746)
GO-CAM causal activity model. Organism: Saccharomyces cerevisiae S288C.

Annotated activities:
- PEX2 acts in protein import into peroxisome matrix [mutant phenotype: PMID 15536088]
- PEX2 has ubiquitin protein ligase activity [direct assay: PMID 19687296]
- PEX2 has zinc ion binding [automatically integrated combinatorial: PMID 30358795]
Other statements:
- PEX2 (located in peroxisomal membrane) [direct assay: PMID 12876220]
- PEX2 (part of peroxisomal importomer complex) [direct assay: PMID 22375831]